MNXR103930: Prostaglandin-E Synthase

Reaction: PGH3 = Prostaglandin E3
Mass and charge balanced.

The same reaction in each source database:
- BiGG RE3496C (Prostaglandin-E Synthase): Prostaglandin E3 = PGH3
- BiGG RE3496N (RE3496): Prostaglandin E3 = PGH3
